# TPP regulon

Organism: Streptococcus gallolyticus UCN34
Source: RegPrecise 3
Regulator type: RNA regulatory element
Size: 8 genes in 2 operons
Method: comparative genomics reconstruction; positions are relative to the first gene's start codon

Regulated operons:
Operon thiT
  Element: TAGATTCACAAAGGA... at -174 (score 71.1)
  thiT (GALLO_0703): Substrate-specific component ThiT of thiamin ECF transporter
Operon thiW-GALLO_1183-SSU05_0732-tenA-thiD-thiM-thiE
  Element: ATAAAGACATTTGGG... at -267 (score 63.4)
  thiW (GALLO_1184): Substrate-specific component ThiW of predicted thiazole ECF transporter
  GALLO_1183: hypothetical protein
  SSU05_0732 (GALLO_1182): putative HAD-superfamily hydrolase / phosphatase
  tenA (GALLO_1181): Thiaminase II (EC 3.5.99.2)
  thiD (GALLO_1180): Phosphomethylpyrimidine kinase (EC 2.7.4.7)
  thiM (GALLO_1179): Hydroxyethylthiazole kinase (EC 2.7.1.50)
  thiE (GALLO_1178): Thiamin-phosphate pyrophosphorylase (EC 2.5.1.3)

Biological process: Thiamine biosynthesis
Effector: Thiamine pyrophosphate
Regulator family: RF00059
Regulog: TPP - Streptococcaceae
